tRNA(Val) (cpd11924) in ModelSEED biochemistry

formula C10H12N5O3R, charge 0, mass 251.0

KEGG C01653; BiGG trnaval

Formed in:
- 4.2 ATP + 0.05 L-Lysyl-tRNA + 0.13 L-Alanyl-tRNA + 0.07 L-Leucyl-tRNA + 0.03 L-Arginyl-tRNA + 0.04 Gln-tRNA(Gln) + 0.2 Glycyl-tRNA(Gly) + 0.02 L-Methionyl-tRNA + 0.04 L-Seryl-tRNA(Ser) + 0.08 L-Valyl-tRNA(Val) + 0.04 L-Prolyl-tRNA(Pro) + 0.02 L-Tyrosyl-tRNA(Tyr) + 0.04 L-Aspartyl-tRNA(Asp) + 0.04 L-Glutamyl-tRNA-Glu + 0.01 L-Histidyl-tRNA(His) + 0.05 L-Threonyl-tRNA(Thr) + 0.02 L-Cysteinyl-tRNA(Cys) + 0.05 L-Isoleucyl-tRNA(Ile) + 0.04 Asn-tRNA(Asn) + 0.02 L-Phenylalanyl-tRNA(Phe) + 0.01 L-Tryptophanyl-tRNA(Trp) <=> 4.2 ADP + 4.2 Phosphate + 0.0988 Protein + 0.02 tRNA(Tyr) + 0.13 tRNA(Ala) + 0.03 tRNA(Arg) + 0.04 tRNA(Asn) + 0.04 tRNA(Asp) + 0.02 tRNA(Cys) + 0.04 tRNA(Gln) + 0.04 tRNA-Glu + 0.2 tRNA(Gly) + 0.01 tRNA(His) + 0.05 tRNA(Ile) + 0.07 tRNA(Leu) + 0.05 tRNA(Lys) + 0.02 tRNA(Met) + 0.02 tRNA(Phe) + 0.04 tRNA(Pro) + 0.04 tRNA(Ser) + 0.05 tRNA(Thr) + 0.01 tRNA(Trp) + 0.08 tRNA(Val) (rxn12192)
- 19974 H2O + 19944 GTP + 1083 L-Alanyl-tRNA + 777 L-Leucyl-tRNA + 449 L-Arginyl-tRNA + 524 Gln-tRNA(Gln) + 934 Glycyl-tRNA(Gly) + 257 L-Methionyl-tRNA + 598 L-Seryl-tRNA(Ser) + 596 L-Valyl-tRNA(Val) + 436 L-Prolyl-tRNA(Pro) + 253 L-Tyrosyl-tRNA(Tyr) + 660 L-Aspartyl-tRNA(Asp) + 612 L-Glutamyl-tRNA-Glu + 177 L-Histidyl-tRNA(His) + 566 L-Threonyl-tRNA(Thr) + 107 L-Cysteinyl-tRNA(Cys) + 506 L-Isoleucyl-tRNA(Ile) + 507 Asn-tRNA(Asn) + 330 L-Phenylalanyl-tRNA(Phe) + 125 L-Tryptophanyl-tRNA(Trp) + 505 L-Lysine-tRNA (Lys) <=> 19944 Phosphate + 19944 GDP + 28346 H+ + 253 tRNA(Tyr) + 1083 tRNA(Ala) + 449 tRNA(Arg) + 507 tRNA(Asn) + 660 tRNA(Asp) + 107 tRNA(Cys) + 524 tRNA(Gln) + 612 tRNA-Glu + 934 tRNA(Gly) + 177 tRNA(His) + 506 tRNA(Ile) + 777 tRNA(Leu) + 505 tRNA(Lys) + 257 tRNA(Met) + 330 tRNA(Phe) + 436 tRNA(Pro) + 598 tRNA(Ser) + 566 tRNA(Thr) + 125 tRNA(Trp) + 596 tRNA(Val) + protein for shewanella MR-1 (aerobic growth) (rxn13742)
- L-Valyl-tRNA(Val) <=> tRNA(Val) + L-Valine_biomass (rxn31121)
- L-Valyl-tRNA(Val) <=> tRNA(Val) + C00183_biomass (rxn31613)
Consumed in:
- ATP + L-Valine + tRNA(Val) <=> PPi + AMP + H+ + L-Valyl-tRNA(Val) (rxn06449, EC 6.1.1.9)